Type: phenotype
Organism: Homo sapiens

Targets:
1. [this phenotype] up-regulates ARDS (phenotype) (indirect). PMID 32446778
2. [this phenotype] up-regulates IL4 (indirect). PMID 11290754

Regulator: Inflammation
Identifier: SIGNOR-PH12